Tetradecanoylphorbol Acetate
Oncorhynchus mykiss, Comparative Toxicogenomics Database, MeSH D013755

Tetradecanoylphorbol Acetate results in increased expression of mRNA:
- MT1X (PMID 24341438)
